Reaction: 6-phospho-2-dehydro-D-gluconate + H(+) + ADP = ATP + 2-dehydro-D-gluconate
Mass and charge balanced.

The same reaction in each source database:
- BiGG: ADP C10H12N5O10P2 + 6-Phospho-2-dehydro-D-gluconate = ATP C10H12N5O13P3 + 2 H+ + 2-Dehydro-D-gluconate
- KEGG: ATP + 2-Keto-D-gluconic acid <=> ADP + 6-Phospho-2-dehydro-D-gluconate
- MetaCyc: 2-keto-D-gluconate + ATP => H+ + 2-dehydro-6-phospho-D-gluconate + ADP
- Rhea: 2-dehydro-D-gluconate + ATP = 6-phospho-2-dehydro-D-gluconate + ADP + H(+)
- SABIO-RK: ATP + 2-Dehydro-D-gluconate = ADP + 6-Phospho-2-dehydro-D-gluconate
- ModelSEED: ATP + 2-Dehydro-D-gluconate = ADP + H+ + 6-Phospho-2-dehydro-D-gluconate
- ModelSEED: ATP + 2-Keto-D-gluconic acid = ADP + H+ + 6-Phospho-2-dehydro-D-gluconate

Names: Dehydrogluconokinase; ATP:2-dehydro-D-gluconate 6-phosphate; 2-ketogluconate kinase; 2-ketogluconokinase; ATP:2-dehydro-D-gluconate 6-phosphotransferase; R02658; dehydrogluconokinase; ketogluconokinase; ketogluconokinase (phosphorylating)
EC numbers: 2.7.1.13 (dehydrogluconokinase)
Source identifiers: BiGG 2DHGLCK, KEGG R02658, MetaCyc DEHYDOGLUCONOKINASE-RXN, Rhea 10788, SABIO-RK 2554, ModelSEED rxn01921, ModelSEED rxn14220
MetaNetX MNXR94789
